A compound

Properties
* Formula: C22H47NO5
* Exact mass: 405.3454
* Mol weight: 405.61

Reactions
* Fumonisin B1 + 2 H2O <=> this compound + 2 Propane-1,2,3-tricarboxylate (R09674, EC 3.1.1.87)

Name of this compound: Aminopentol
KEGG compound C19805
Also called: AP1

Cross-references
* CAS: 145040-09-1
* PubChem: 135626272
